# ELL
Organism: Homo sapiens

Complexes listed under this subunit:
- ELL/ICE1: ELL, ICE1 [SIGNOR]
- ELL/ICE2: ELL, ICE2 [SIGNOR]
- Little elongation complex, ELL variant: ELL, ICE2, ZC3H8, ICE1 [ComplexPortal; PMID 25575120, 23932780, 14755292, 32102997]